Possible Homo sapiens genes, matched automatically to the figure's text: MT-CO2, ELL, OXT, DAO, OMP, COMP, RHOH

Caption: Oxytocin signalling network enriched in the analysis of the interaction of diet and n-3 PUFA supplementation in pregnant heifers. Network is displayed graphically using the KEGG resource, with red representing genes up-regulated and blue representing genes down-regulated during the analysis of interaction of diet and n-3 PUFA supplementation in pregnant heifers. Pathway image was generated using KEGG (https://www.genome.jp/kegg/tool/map_pathway2.html).
Paper: Effects of dietary n-3-PUFA supplementation, post-insemination plane of nutrition and pregnancy status on the endometrial transcriptome of beef heifers. Carla Surlis, et al. Sci Rep. 2020;10:20798. PMC7695717, F6
Pathway figure: Oxytocin signalling network enriched in the analysis of the interaction of diet and n-3 PUFA supplementation in pregnant heifers
